KRT81: innate immunity interactions
Curated in InnateDB. Organism: Homo sapiens.

KRT81 interacts with KXD1 (physical association). pull down, T cell, embryonic kidney cell line, PMID 16189514; affinity chromatography technology, PMID 16189514